ACTG1P9 (Homo sapiens): relations recorded in Comparative Toxicogenomics Database

ACTG1P9 is affected by DDT [PMID 25014179]; N-methyl-4-phenylpyridinium [PMID 24810058].